Roles of SIRT1 signaling pathway in cancer in type 2 diabetes
Energy sensing pathways: bridging type 2 diabetes and colorectal cancer?. Juhong Yang, et al. J Diabetes Complications. ;31(7):1228-1236. PMC5501176, F3

Roles of SIRT1 signaling pathway in cancer in type 2 diabetes. SIRT1 signaling pathway is an important energy sensing pathway bridging energy metabolism to DNA stability. In type 2 diabetes, the high level of glucose and FFA will reduce the level of NAD+/NADH, which then decrease SIRT1 activity. The decreased SIRT1 activity loses its stimulation of fatty acid metabolism and its ability to maintain genomic stability, as well as its inhibition of inflammation and angiogenesis. All of those alterations may initiate the formation and growth of cancer cell. FFA: free fatty acid; PRKA: AMPK, AMP-activated protein kinase; mTOR: mammalian target of rapamycin; HIF1A: Hypoxia-inducible factor; VEGFA: VEGF, Vascular endothelial growth factor; NAD: Nicotinamide adenine dinucleotide; SIRT1: NAD-dependent deacetylase sirtuin-1; STK11: LKB1, liver kinase B1; PPARGC1A: PCG-1alpha, peroxisome proliferator-activated receptor gamma coactivator-1 α; LXR: liver X receptor; NFKB1: NF-kappaB, Nuclear factor-KappaB; HDAC1: histone deacetylase 1

Text mining of the figure suggests these Homo sapiens genes: VEGFA, STK11, MTOR, SIRT1, PPARGC1A, HDAC1, ATM, NFKB1
